Caption: Biosynthetic pathway for the synthesis of indole-3-acetic acid, serotonin and melatonin from a common precursor (tryptophan).
Paper: Regulatory roles of serotonin and melatonin in abiotic stress tolerance in plants. Harmeet Kaur, et al. Plant Signal Behav. 2015 Nov;10(11):e1049788. PMC4883943, F1
Pathway figure: Biosynthetic pathway for the synthesis of indole-3-acetic acid, serotonin and melatonin from a common precursor (tryptophan)
